CCL13
Organism: Homo sapiens
Protein name: C-C motif chemokine 13

Receptors in cell-cell communication lists:
1. ACKR2 (Atypical chemokine receptor 2): listed by Baccin 2019 (via LIANA), CellChatDB (via LIANA), CellChatDB v2, CellPhoneDB (via LIANA), CellPhoneDB v5, CellTalkDB, Cellinker (via LIANA), ConnectomeDB2025, EMBRACE (via LIANA), ICELLNET (via LIANA), ICELLNET v2, LIANA consensus, LRdb, NicheNet v1, NicheNet v2, OmniPath ligrecextra, Pavlicev 2017, Ramilowski 2015, connectomeDB2020, iTALK; CCL signalling; secreted signaling; Signaling by Chemokines; ligand-receptor; Chemokine: CC; secreted ligand; literature supported; stimulation; cytokine; PMID 26740381, 24218476, 22633458, 10699158, 9405404, 16189514
2. CCR2 (C-C chemokine receptor type 2): listed by Baccin 2019 (via LIANA), CellCall (via LIANA), CellPhoneDB (via LIANA), CellPhoneDB v5, CellTalkDB, Cellinker (via LIANA), ConnectomeDB2025, Guide to Pharmacology (via LIANA), ICELLNET (via LIANA), ICELLNET v2, LIANA consensus, LRdb, NicheNet v1, NicheNet v2, OmniPath ligrecextra, Pavlicev 2017, Qiao 2014, Ramilowski 2015, connectomeDB2020, iTALK; Signaling by Chemokines; ligand-receptor; Chemokine: CC; secreted ligand; literature supported; stimulation; cytokine; PMID 24218476, 22633458, 10699158, 9195948, 9276730, 12554737, 12149192, 9346309, 9115216, 15207250, 11264152, 8530354
3. CCR3 (C-C chemokine receptor type 3): listed by CellCall (via LIANA), CellPhoneDB (via LIANA), CellPhoneDB v5, CellTalkDB, Cellinker (via LIANA), ConnectomeDB2025, Guide to Pharmacology (via LIANA), ICELLNET (via LIANA), ICELLNET v2, LIANA consensus, LRdb, NicheNet v1, NicheNet v2, OmniPath ligrecextra, Pavlicev 2017, Qiao 2014, Ramilowski 2015, connectomeDB2020, iTALK; Signaling by Chemokines; ligand-receptor; Chemokine: CC; secreted ligand; literature supported; stimulation; cytokine; PMID 24218476, 22633458, 10699158, 9005985, 9276730, 16339911, 12149192, 8609214, 10733106, 10488147, 8642344, 10854442, 12761559, 8676064, 9712872
4. CCR1 (C-C chemokine receptor type 1): listed by CellCall (via LIANA), CellChatDB (via LIANA), CellChatDB v2, CellPhoneDB (via LIANA), CellTalkDB, Cellinker (via LIANA), Guide to Pharmacology (via LIANA), Kirouac 2010 (via LIANA), LIANA consensus, LRdb, NicheNet v1, NicheNet v2, OmniPath ligrecextra, Pavlicev 2017, Ramilowski 2015, iTALK; CCL signalling; secreted signaling; KEGG: hsa04060; literature supported; stimulation; cytokine; PMID 10699158, 23846739, 8530354, 7545673, 12381680, 11994538, 9115216
5. CCR5 (C-C chemokine receptor type 5): listed by CellCall (via LIANA), CellTalkDB, Cellinker (via LIANA), ConnectomeDB2025, Guide to Pharmacology (via LIANA), LIANA consensus, LRdb, NicheNet v1, NicheNet v2, OmniPath ligrecextra, Pavlicev 2017, Qiao 2014, Ramilowski 2015, connectomeDB2020, iTALK; secreted ligand; literature supported; stimulation; cytokine; PMID 9790730, 10477718, 12964882, 10477710, 11264152, 9468473, 16298345
6. CXCR3 (C-X-C chemokine receptor type 3): listed by Baccin 2019 (via LIANA), CellCall (via LIANA), CellTalkDB, Cellinker (via LIANA), ConnectomeDB2025, Guide to Pharmacology (via LIANA), LIANA consensus, LRdb, NicheNet v1, NicheNet v2, OmniPath ligrecextra, Qiao 2014, Ramilowski 2015, connectomeDB2020, iTALK; secreted ligand; literature supported; stimulation; cytokine; PMID 9660793
7. ACKR4 (Atypical chemokine receptor 4): listed by CellChatDB (via LIANA), CellChatDB v2, CellTalkDB, Cellinker (via LIANA), ConnectomeDB2025, EMBRACE (via LIANA), LIANA consensus, LRdb, NicheNet v1, NicheNet v2, OmniPath ligrecextra, Ramilowski 2015, connectomeDB2020, iTALK; CCL signalling; secreted signaling; secreted ligand; literature supported; predicted; stimulation; cytokine; PMID 26740381, 10734104, 9405404, 16189514
8. ACKR1 (Atypical chemokine receptor 1): listed by Baccin 2019 (via LIANA), CellChatDB (via LIANA), CellChatDB v2, CellTalkDB, Cellinker (via LIANA), ConnectomeDB2025, ICELLNET (via LIANA), ICELLNET v2, LIANA consensus, LRdb, NicheNet v2; CCL signalling; secreted signaling; Chemokine: CC; PMID 26740381, 22633458, 10699158, 15358176
9. CCR9 (C-C chemokine receptor type 9): listed by Baccin 2019 (via LIANA), CellCall (via LIANA), CellTalkDB, LIANA consensus, LRdb, OmniPath ligrecextra, Ramilowski 2015, iTALK; putative; stimulation; cytokine; PMID 32196115
10. CCR10 (C-C chemokine receptor type 10): listed by ConnectomeDB2025, EMBRACE (via LIANA), OmniPath ligrecextra; stimulation; PMID 9364936
11. CCBP2: listed by Pavlicev 2017, Qiao 2014
12. CCR4 (C-C chemokine receptor type 4): listed by EMBRACE (via LIANA)
13. CCRL1: listed by Qiao 2014